EC 2.3.2.27: RING-type E3 ubiquitin transferase (BRENDA) (part 1 of 5)
Reaction: S-ubiquitinyl-[E2 ubiquitin-conjugating enzyme]-L-cysteine + [acceptor protein]-L-lysine = [E2 ubiquitin-conjugating enzyme]-L-cysteine + N6-ubiquitinyl-[acceptor protein]-L-lysine
Class: Transferases > Acyltransferases > Aminoacyltransferases
Synonyms: ABA-insensitive RING protein3, abscisic acid-insensitive RING protein 4, ACRE276, AIRP1, AIRP2, AIRP3, AIRP4, AMFR, Arabidopsis ABA-insensitive RING protein 1, Arabidopsis ABA-insensitive RING protein 2, ARIH1, At1g54150, At1g74410, At2g15580, At4g23450, ATL2, ATL80, Avr9/Cf-9 rapidly elicited protein 276, BRCA1, BRE1B, breast cancer susceptibility protein 1, c-Cbl, C3HC4-RING finger E3 ubiquitin ligase, CaRING1, CHIP, Cop1, COP1 SUPPRESSOR1, CSU1, CUL4, cullin-4, DAF, DEAR1, DEFECTIVE IN ANTHER DEHISCENCE1 (DAD1)-activating factor, Der3, E3 ligase, E3 ubiquitin ligase, E3 ubiquitin ligase Erysiphe necator-induced RING finger protein 1, E3 ubiquitin ligase RING1, E3 ubiquitin-protein ligase Mdm2, E3 ubiquitin-protein ligase MIR1, E3 ubiquitin-protein ligase RNF25, E3-enzyme, EIRP1, ERAD-associated E3 ubiquitin-protein ligase DOA10, ERAD-associated E3 ubiquitin-protein ligase HRD1, gamma rays-induced RING finger protein1, GIRP1, gp78, H2-10, HCI1, HHARI, HIR1, HSPC238, HTAS, HUB1, Human Homologue of Drosophila Ariadne, IDF1, IRT1 degradation factor1, KEEP ON GOING, KEG, Kf-1, LOG2, mahogunin ring finger-1, MARCH10, MARCH6, Mdm2, MGRN1, microtubule-associated E3 ubiquitin ligase isoform 1, NERF, NFYA5 enhancing RING FINGER, Os10g30850, Parkin, Parkinson juvenile disease protein 2, Pirh2, PLANT U-BOX17, pre-mRNA-splicing factor 19, PRP19, PUB17, PUB54, RanBP-type and C3HC4-type zinc finger-containing protein 1, RBCK1, RFP1, RFPH2-10, RGLG2, RHA2b, Rines, RING E3, RING E3 ubiquitin ligase, ring finger protein 103, Ring finger protein 186, RING finger ubiquitin E3 ligase, RING-CH 10, ring-finer protein 55, RING-finger E3 ligase, RING-finger E3 ubiquitin ligase, RING-finger ubiquitin ligase Ubr1, RING-H2 finger E3 ubiquitin ligase, RING-H2 finger protein ATL63, RING-IBR-RING ubiquitin ligase, RING-type E3 ligase, RING-type E3 ubiquitin ligase, Ring1B, RMA1, RMA2, RMA3, RN181, RNF103, RNF180, RNF186, RNF190, RNF2, RNF220, RNF4, RNF43, RNF45, RNF8, salt tolerance RING finger 1, SDIR1, Sis3, SSM4, STIP1 homology and U-Box containing protein 1, Strf1, TEB4, TRIM22, TRIM25, TRIM3, TRIM5, TRIM5alpha, TRIM62, TRIM69, tripartite motif-containing protein 5, U-box domain-containing protein 17, ubiquitin ligase E3, ubiquitin ligase Ubr1, ubiquitin-protein ligase K3, UBR1, Xbat32
MetaCyc pathways: protein ubiquitination

Protein in Homo sapiens: TRIM25 (Q14258) (isoform TRIM25) [Gack 2007]; RNF181 (Q9P0P0) (isoform RN181) [Brophy 2008]; TRIM22 (Q8IYM9) (isoform TRIM22) [Duan 2008]; RNF43 (Q68DV7) (isoform RNF43) [Sugiura 2008]; TRIM5 (Q9C035) (isoform TRIM5) [Yamauchi 2008]; STUB1 (Q9UNE7) (isoform CHIP) [Tatham 2008]; HUS1 (O60921) (isoform MGRN1) [Perez-Oliva 2009]; MARCHF6 (O60337) (isoform TEB4) [Hassink 2005]; CBL (P22681) (isoform c-Cbl) [Kassenbrock 2004]; studied in [Atipairin 2011, Saha 2011, Ho 2015, Ham 2016]; RCHY1 (Q96PM5) (isoform PirH2) [Jung 2010]; PRKN (O60260) (isoform parkin) [Riley 2013]; AMFR (Q9UKV5) (isoform gp78) [Li 2007]; ARIH1 (Q9Y4X5) (isoform HHARI) [Spratt 2013]; TRIM69 (Q86WT6) [Han 2012]; TRIM62 (Q9BVG3) [Huang 2013]; RNF25 (Q96BH1) [Nguyen 2014]; RNF186 (Q9NXI6) [Wang 2013]; RNF2 (Q99496) [Buchwald 2006, Lee 2001, Taherbhoy 2015]; AMFR (Q9UKV5) [Wang 2015]; PRKN (O60260) [Fiesel 2014]; UBE2D1 (P51668) [Fraser 2014]; RNF8 (O76064) [Hodge 2016]; ARIH1 (Q9Y4X5) [Duda 2013]; FANCL (Q9NW38) (isoform FANCL) [Jiang 2017]; MUL1 (Q969V5) (isoform MUL1) [Lee 2020]; BRCA1 (P38398) (isoform BRCA1) [Temboot 2017]; ZNRF1 (Q8ND25) [Behera 2018]; BRCA1 (P38398), MDM2 (Q00987), BIRC3 (Q13489) (BRCA1 (P38398): isoform BRCA1; MDM2 (Q00987): isoform MDM2; BIRC3 (Q13489): isoform cIAP2) [Chasapis 2018]; UBE4B (O95155) (isoform UBE4B) [Woodfield 2016]; RNF20 (Q5VTR2) (isoform RNF20) [Foglizzo 2016]; UBE4A (Q14139) (isoform Ube4A) [Baranes-Bachar 2018]; RBX1 (P62877) [Baek 2020]; RNF111 (Q6ZNA4) (isoform RNF111/Arkadia) [Jimenez-Lopez 2018]; RCHY1 (Q96PM5) (isoform RCHY1) [Ma-Lauer 2016]; BRCA1 (P38398), BARD1 (Q99728) (P38398 i.. BRCA1, Q99728 i.e. BARD1) [Stewart 2017]; MEX3C (Q5U5Q3) [Moududee 2018]; TRIM23 (P36406) (isoform Trim23) [Dawidziak 2017]
Natural substrates and products in Homo sapiens: [RING-E3-ubiquitin-carrier protein TRIM25]-S-ubiquitinyl-L-cysteine + [RIG-I]-L-lysine -> [RING-E3-ubiquitin-carrier protein TRIM25]-L-cysteine + [RIG-I]-N6-ubiquitinyl-L-lysine (product: the amino-terminal caspase recruitment domains CARDs of retinoic-acid-inducible gene RIG-I undergo robust ubiquitination induced by TRIM25 in mammalian cells. The carboxy-terminal SPRY domain of TRIM25 interacts with the N-terminal CARDs of RIG-I, this interaction effectively delivers the Lys 63-linked ubiquitin moiety to the N-terminal CARDs of RIG-I, resulting in a marked increase in RIG-I downstream signalling activity. The Lys 172 residue of RIG-I is critical for efficient TRIM25-mediated ubiquitination and for mitochondrial signaling protein MAVS binding, as well as the ability of RIG-I to induce antiviral signal transduction) [Gack 2007]; Parkin E3 ligase has autoubiquitination activity [Ham 2016]; S-ubiquitinyl-[E2 ubiquitin-conjugating enzyme]-L-cysteine + [acceptor protein]-L-lysine -> [E2 ubiquitin-conjugating enzyme]-L-cysteine + N6-ubiquitinyl-[acceptor protein]-L-lysine [Ham 2016]; S-ubiquitinyl-[E2 ubiquitin-conjugating enzyme Ubc13]-L-cysteine + [acceptor protein]-L-lysine -> [E2 ubiquitin-conjugating enzyme Ubc13]-L-cysteine + N6-ubiquitinyl-[acceptor protein]-L-lysine [Hodge 2016]; S-ubiquitinyl-[E2 ubiquitin-conjugating enzyme UbcH7]-L-cysteine + [acceptor protein]-L-lysine -> [E2 ubiquitin-conjugating enzyme UbcH7]-L-cysteine + N6-ubiquitinyl-[acceptor protein]-L-lysine [Duda 2013]
Substrates and products in Homo sapiens: [RING-E3-ubiquitin-carrier protein TRIM25]-S-ubiquitinyl-L-cysteine + [RIG-I]-L-lysine -> [RING-E3-ubiquitin-carrier protein TRIM25]-L-cysteine + [RIG-I]-N6-ubiquitinyl-L-lysine (product: the amino-terminal caspase recruitment domains CARDs of retinoic-acid-inducible protein RIG-I undergo robust ubiquitination induced by TRIM25 in mammalian cells. The carboxy-terminal SPRY domain of TRIM25 interacts with the N-terminal CARDs of RIG-I, this interaction effectively delivers the Lys 63-linked ubiquitin moiety to the N-terminal CARDs of RIG-I, resulting in a marked increase in RIG-I downstream signalling activity. The Lys 172 residue of RIG-I is critical for efficient TRIM25-mediated ubiquitination and for mitochondrial signaling protein MAVS binding, as well as the ability of RIG-I to induce antiviral signal transduction) [Gack 2007]; isoform RN181 interacts with the KVGFFKR region of platelet integrin alphaIIbbeta3. The integrin is not an endogenous substrate for RN181-directed ubiquitination [Brophy 2008]; [RN181-ubiquitin-carrier protein]-S-ubiquitinyl-L-cysteine + [RN181]-L-lysine -> [RN181-ubiquitin-carrier protein]-L-cysteine + [RN181]-N6-ubiquitinyl-L-lysine (product: in the presence of a ubiquitin-activating E1 enzyme, a ubiquitin-conjugating E2 enzyme, ubiquitin monomers and ATP, RN181 is self-ubiquitinated) [Brophy 2008]; [TRIM22-ubiquitin-carrier protein UbcH5B]-S-ubiquitinyl-L-cysteine + [TRIM22]-L-lysine -> [TRIM22-ubiquitin-carrier protein UbcH5B]-L-cysteine + [TRIM22]-N6-ubiquitinyl-L-lysine (product: isoform undergoes self-ubiquitylation in vitro in combination with the E2 enzyme UbcH5B, the ubiquitylation is dependent on its RING finger domain. TRIM22 is conjugated with poly-ubiquitin chains and stabilized by proteasome inhibitor in 293T cells) [Duan 2008]; isoform RNF43 interacts with HAP95, a chromatin-associated protein interfacing the nuclear envelope. HAP95 is ubiquitinated and subjected to a proteasome-dependent degradation pathway, however, HAP95 is unlikely to serve as a substrate of RNF43 ubiquitin ligase [Sugiura 2008]; [RNF43-ubiquitin-carrier protein]-S-ubiquitinyl-L-cysteine + [RNF43]-L-lysine -> [RNF43-ubiquitin-carrier protein]-L-cysteine + [RNF43]-N6-ubiquitinyl-L-lysine (isoform RNF43 has autoubiquitylation activity. RNF43 is a RING finger-dependent E3 ligase that is selective for E2 enzymes UbcH5b and UbcH5c) [Sugiura 2008]; [TRIM5-ubiquitin-carrier protein UbcH5B]-S-ubiquitinyl-L-cysteine + [TRIM5]-L-lysine -> [TRIM5-ubiquitin-carrier protein UbcH5B]-L-cysteine + [TRIM5]-N6-ubiquitinyl-L-lysine (TRIM5 functions as a RING-finger-type E3 ubiquitin ligase both in vitro and in vivo and ubiquitinates itself in cooperation with the E2 ubiquitin-conjugating enzyme UbcH5B. TRIM5 is monoubiquitinated, and ubiquitination does not lead to proteasomal degradation. Monoubiquitination may be a signal for TRIM5 to translocate from cytoplasmic bodies to the cytoplasm) [Yamauchi 2008]
Substrates and products in Homo sapiens: isoform GRN1 interacts with melanocortin receptor and decreases melanocortin receptors MC1R and MC4R signaling to cAMP. Inhibition of MC1R signaling by MGRN1 is not dependent on receptor down-regulation as a result of internalization or degradation. Receptor ubiquitylation is not a requisite for inhibition of signaling [Perez-Oliva 2009]; [TEB4-UBC7]-S-ubiquitinyl-L-cysteine + ubiquitin-L-lysine48 -> [TEB4-UBC7]-L-cysteine + ubiquitin-N6-ubiquitinyl-L-lysine48 (product: formation of a ubiquitin dimer, where residue lysine48 is linked to the C-terminal carboxyl of another ubiquitin. The UBC7-dependent ubiquitin–ubiquitin linkage reaction requires the presence of the ubiquitin-activating enzyme E1 and ATP, suggesting that the activity requires the intermediate formation of an UBC7-ubiquitin thioester) [Hassink 2005]; [TEB4-UBC7]-S-ubiquitinyl-L-cysteine + [acceptor protein]-L-lysine -> [TEB4-UBC7]-L-cysteine + [acceptor protein]-N6-ubiquitinyl-L-lysine (product: the isolated TEB4 RING domain catalyses ubiquitin ligation in vitro in a reaction that is ubiquitin Lys48-specific and involves ubiquitin-conjugating enzyme UBC7) [Hassink 2005]; [c-Cbl-ubiquitin-carrier protein]-S-ubiquitinyl-L-cysteine + [epidermal growth factor receptor]-L-lysine -> [c-Cbl-ubiquitin-carrier protein]-L-cysteine + [epidermal growth factor receptor]-N6-ubiquitinyl-L-lysine [Kassenbrock 2004]; [PirH2-ubiquitin-carrier protein]-S-ubiquitinyl-L-cysteine + [PolH]-L-lysine -> [PirH2-ubiquitin-carrier protein]-L-cysteine + [PolH]-N6-ubiquitinyl-L-lysine (PolH, DNA polymerase eta, a Y family translesion polymerase and a target of the p53 tumor suppressor. PolH interacts with Pirh2 E3 ligase, via the polymerase-associated domain in PolH and the RING finger domain in Pirh2. PolH is recruited by Pirh2 and degraded by 20S proteasome in a ubiquitin-independent manner) [Jung 2010]; [CDC34]-S-ubiquitinyl-L-cysteine + [SCF]-L-lysine -> [CDC34]-L-cysteine + [SCF]-N6-ubiquitinyl-L-lysine (acceptor protein SCF consists of the cullin Cul1, the RING subunit Rbx1/Roc1/Hrt1, the adaptor protein Skp1, and an F-box protein such as Skp2 or TrCP that binds substrates; product: the I44A mutation in ubiquitin profoundly inhibits its ability to serve as a donor for ubiquitin chain initiation or elongation, but can be rescued by compensatory mutations in the E2 Cdc34) [Saha 2011]; 2 [gp78-ubiquitin-carrier protein Ub2g2]-S-ubiquitinyl-L-cysteine -> [gp78-ubiquitin-carrier protein Ub2g2]-S-[ubiquitinyl-N6-ubiquitinyl-L-lysine46]-L-cysteine (use of mouse Ube2g2 ubiquitin conjugating enzyme. Ube2g2/gp78-mediated polyubiquitination involves preassembly of Lys 48-linked ubiquitin chains at the catalytic cysteine residue C89 of Ube2g2. The growth of Ube2g2-anchored ubiquitin chains seems to be mediated by an aminolysis-based transfer reaction between two Ube2g2 molecules that each carries a ubiquitin moiety in its active site. Polyubiquitination of a substrate can be achieved by transferring preassembled ubiquitin chains from Ube2g2 to a lysine residue in a substrate) [Li 2007]
Substrates and products in Homo sapiens: [gp78-ubiquitin-carrier protein Ub2g2]-S-(ubiquitin)x-L-cysteine + HERP-L-lysine -> [gp78-ubiquitin-carrier protein Ub2g2]-L-cysteine + HERP-N6-(ubiquitin)x-L-lysine (HERP, ER-associated, short-lived protein that interacts with several E3 enzymes. Use of mouse Ube2g2 ubiquitin conjugating enzyme. Ube2g2/gp78-mediated polyubiquitination involves preassembly of Lys 48-linked ubiquitin chains at the catalytic cysteine of Ube2g2. The growth of Ube2g2-anchored ubiquitin chains seems to be mediated by an aminolysis-based transfer reaction between two Ube2g2 molecules that each carries a ubiquitin moiety in its active site. Polyubiquitination of a substrate can be achieved by transferring preassembled ubiquitin chains from Ube2g2 to a lysine residue in a substrate) [Li 2007]; [gp78-ubiquitin-carrier protein Ub2g2]-S-[ubiquitinyl-N6-ubiquitinyl-L-lysine46]-L-cysteine + x-2 [gp78-ubiquitin-carrier protein Ub2g2]-S-ubiquitinyl-L-cysteine -> [gp78-ubiquitin-carrier protein Ub2g2]-S-(ubiquitin)x-L-cysteine [Li 2007]; isoform TRIM69 mediates ubiquitylation in an E2 conjugating enzyme selective fashion in vitro, leading to multiubiquitylated products. E2 enzymes UbcH6, UbcH2, UbcH5A UbcH5C, or UbcH13/UeV1a are required, no products are detected with other E2s tested, and presence of ATP is required. An intact RING finger domain is indispensible for the process. TRIM69 can mediate ubiquitination in vivo, which can be enhanced by a proteasome inhibitor [Han 2012]; S-ubiquinyl-[UbcH13]-L-cysteine + [acceptor protein]-L-lysine -> [UbcH13]-L-cysteine + N6-ubiquitinyl-[acceptor protein]-L-lysine [Han 2012]; S-ubiquitinyl-[UbcH5]-L-cysteine + [TRIM62]-L-lysine -> [UbsH5B]-L-cysteine + N6-ubiquitinyl-[TRIM62]-L-lysine (product: TRIM62, in association with the E2 enzyme UbcH5B, catalyzes self-ubiquitination in vitro. The process requires an intact RING finger domain. The treatment of HEK-293T cells with a proteasome inhibitor stabilizes poly-ubiquitinated TRIM62, indicating that self-ubiquitination promotes the proteasomal degradation of TRIM62) [Huang 2013]; in combination with E2 ubiquitin-conjugating enzyme UbcM2, only monoubiquitylation of the final substrate occurs. In presence of ubiquitin mutant K48R and UbcM2, enhanced polyubiquitin synthesizing activity is found. Reaction mixtures containing ubiquitin mutant K6R show a mild suppression of UbcM2 activity [Nguyen 2014]; S-ubiquitinyl-[UbcM2]-L-cysteine + [acceptor protein]-L-lysine -> [UbcM2]-L-cysteine + N6-ubiquitinyl-[acceptor protein]-L-lysine [Nguyen 2014]
Substrates and products in Homo sapiens: S-(ubiquitin)n-[E2 ubiquitin-conjugating enzyme]-L-cysteine + [RNF186]-L-lysine -> [E2 ubiquitin-conjugating enzyme]-L-cysteine + N6-(ubiquitin)n-[RNF186]-L-lysine (BNip1 is a Bcl-2 family protein; product: isoform RNF186 undergoes RING-dependent self-ubiquitination) [Wang 2013]; S-ubiquitinyl-[E2 ubiquitin-conjugating enzyme]-L-cysteine + [BNip1]-L-lysine -> [E2 ubiquitin-conjugating enzyme]-L-cysteine + N6-ubiquitinyl-[BNip1]-L-lysine (BNip1 is a Bcl-2 family protein; product: BNip1 is polyubiquitinated by isoform RNF186 through K29 and K63 linkage in vivo. This modification promotes BNip1 transportation to mitochondria but has no influence on its protein level) [Wang 2013]; S-ubiquitinyl-[E2 ubiquitin-conjugating enzyme]-L-cysteine + [histone H2A]-L-lysine -> [E2 ubiquitin-conjugating enzyme]-L-cysteine + N6-ubiquitinyl-[histone H2A]-L-lysine (product: E3-ligase activity of isoform Ring1b on histone H2A is enhanced by polycomb group protein Bmi1 in vitro. The N-terminal Ring-domains are sufficient for this activity and Ring1a can replace Ring1b. E2 enzymes UbcH5a, b, c or UbcH6 support this activity with varying processivity and selectivity) [Buchwald 2006]; S-ubiquitinyl-[E2 ubiquitin-conjugating enzyme]-L-cysteine + [Ring1b]-L-lysine -> [E2 ubiquitin-conjugating enzyme]-L-cysteine + N6-ubiquitinyl-[Ring1b]-L-lysine (product: autoubiquitination reaction, E2 enzymes UbcH5a, b, c or UbcH6 support autoubiquitination) [Buchwald 2006]; S-ubiquitinyl-[Hip2]-L-cysteine + [acceptor protein]-L-lysine -> [Hip2]-L-cysteine + N6-ubiquitinyl-[acceptor protein]-L-lysine (product: isoform RNF2 interacts with E2 protein Hip2, i.e. Huntingtin-interacting protein-2, and with Ubc4, UbcH5. RNF2 shows ubiquitin transferase E3 activity in the presence of Hip2) [Lee 2001]; S-ubiquitinyl-[Ubc7]-L-cysteine + [CYP3A4]-L-lysine -> [Ubc7]-L-cysteine + N6-ubiquitinyl-[CYP3A4]-L-lysine (product: human liver endoplasmic reticulum-anchored cytochrome P450 enzyme CYP3A4 is degradedvia ubiquitylation by E2 ubiquitin-conjugating enzyme Ubc7/E3 ubiquitin-ligase gp78. CYP3A4 Asp/Glu/Ser(P)/Thr(P) surface clusters are important for its intermolecular electrostatic interactions with each of these E2-E3 subcomponents. By imparting additional negative charge to these Asp/Glu clusters, such Ser/Thr phosphorylation would generate P450 phosphodegrons for molecular recognition by the E2-E3 complexes, thereby controlling the timing of CYP3A4 ubiquitination and endoplasmic reticulum-associated degradation) [Wang 2015]
Substrates and products in Homo sapiens: S-ubiquitinyl-[UbcH5a]-L-cysteine + [p53]-L-lysine -> [UbcH5a]-L-cysteine + N6-ubiquitinyl-[p53]-L-lysine [Fraser 2014]; isoform RING1B acts in complex with polycomb group RING finger proteins PCGF. Complexes with PCGF4/BMI1 and PCGF2/Mel-18 support only low-level intrinsic RING1B activity in auto-ubiquitination or E2 discharge assays. A salt-bridge between K73D77 in RING1BPCGF4 both interferes sterically with the close approach of ubiquitin and limits the capacity of D77 to engage in alternative interactions. The low activity of the PCGF4RING1B heterodimer is offset by a relatively favourable interaction with nucleosome substrates, resulting in an efficient site-specific monoubiquitination [Taherbhoy 2015]; S-(ubiquitin)n-[Ubc13]-L-cysteine + [ubiquitin]-L-lysine -> [Ubc13]-L-cysteine + N6-(ubiquitin)n-[ubiquitin]-L-lysine (product: human T lymphotropic virus type 1 trans-activator/oncoprotein Tax greatly stimulates RNF8 and Ubc13:Uev1A/Uev2 to assemble long K63-polyubiquitin chains) [Ho 2015]; [E2 ubiquitin-conjugating enzyme]-S-ubiquitinyl-L-cysteine + [FANCD2]-L-lysine -> [E2 ubiquitin-conjugating enzyme]-L-cysteine + [FANCD2]-N6-ubiquitinyl-L-lysine [Jiang 2017]; [E2 ubiquitin-conjugating enzyme UbeD2]-S-ubiquitinyl-L-cysteine + [p53 transactivation domain]-L-lysine -> [E2 ubiquitin-conjugating enzyme UbeD2]-L-cysteine + [p53 transactivation domain]-N6-ubiquitinyl-L-lysine [Lee 2020]; no substrate: [E2 ubiquitin-conjugating enzyme UbcH5b]-S-ubiquitinyl-L-cysteine [Foglizzo 2016]; [E2 ubiquitin-conjugating enzyme Ube2B]-S-ubiquitinyl-L-cysteine + [acceptor protein]-L-lysine -> [E2 ubiquitin-conjugating enzyme Ube2B]-L-cysteine + [acceptor protein]-N6-ubiquitinyl-L-lysine [Foglizzo 2016]; conjugation of RBX1 to NEDD8 substantially stimulates the reaction, by nearly 2000fold, activating both substrate-priming and chain-elongation reactions. Presence of NEDD8 coordinates ubiquitin ligation assembly [Baek 2020]; [E2 ubiquitin-conjugating enzyme Ube2D]-S-ubiquitinyl-L-cysteine + [beta-catenin phosphoprotein]-L-lysine -> [E2 ubiquitin-conjugating enzyme Ube2D]-L-cysteine + [beta-catenin phosphoprotein]-N6-ubiquitinyl-L-lysine [Baek 2020]; [E2 ubiquitin-conjugating enzyme Ube2D]-S-ubiquitinyl-L-cysteine + [protein IkappaBalpha]-L-lysine -> [E2 ubiquitin-conjugating enzyme Ube2D]-L-cysteine + [protein IkappaBalpha]-N6-ubiquitinyl-L-lysine [Baek 2020]; [E2 ubiquitin-conjugating enzyme Ub2k/Ube2w]-S-ubiquitinyl-L-cysteine + [BRCA1]-L-lysine -> [E2 ubiquitin-conjugating enzyme Ube2k/Ube2w]-L-cysteine + [BRCA1]-N6-ubiquitinyl-L-lysine [Stewart 2017]
Substrates and products in Homo sapiens: [E2 ubiquitin-conjugating enzyme Ubc13/Ube2w]-S-ubiquitinyl-L-cysteine + [BRCA1]-L-lysine -> [E2 ubiquitin-conjugating enzyme Ubc13/Ube2w]-L-cysteine + [BRCA1]-N6-ubiquitinyl-L-lysine [Stewart 2017]; [E2 ubiquitin-conjugating enzyme Ube2e1]-S-ubiquitinyl-L-cysteine + [BRCA1]-L-lysine -> [E2 ubiquitin-conjugating enzyme Ube2e1]-L-cysteine + [BRCA1]-N6-ubiquitinyl-L-lysine [Stewart 2017]; [E2 ubiquitin-conjugating enzyme Ube2w]-S-ubiquitinyl-L-cysteine + [BRCA1]-L-lysine -> [E2 ubiquitin-conjugating enzyme Ube2w]-L-cysteine + [BRCA1]-N6-ubiquitinyl-L-lysine [Stewart 2017]; [E2 ubiquitin-conjugating enzyme UbcH5b]-S-ubiquitinyl-L-cysteine + [Ring finger domain of MEX3C]-L-lysine -> [E2 ubiquitin-conjugating enzyme UbcH5b]-L-cysteine + [Ring finger domain of MEX3C]-N6-ubiquitinyl-L-lysine [Moududee 2018]
Metals and ions in Homo sapiens: Ca2+ (ubiquitination in the platelet is modulated by elevated intracellular calcium level) [Brophy 2008]; Zinc (two Zn2+-binding sites are present involving four cysteine residues found in the loops between beta1-beta2 and beta3-beta4 at site I, residues C344, C347, C362, C367, and three cysteines and a histidine in the extended loop after beta4 at site II, residues C372, C375, H382, C389) [Spratt 2013]; Zn2+ (absolutely required) [Moududee 2018]
Activators (+) in Homo sapiens: ATP (presence of ATP is required for catalysis) [Han 2012]; PINK1 (Parkin activation as an E3 ubiquitin ligase is regulated by PTEN-induced putative kinase 1) [Ham 2016]
Inhibitors (-) in Homo sapiens: As3+ (As3+ can bind to the PHD/RING finger domain of FANCL in vitro and in cells. This binding leads to compromised ubiquitination of FANCD2 in cells and diminishes recruitment of FANCD2 to chromatin and DNA damage sites induced by 4,5',8-trimethylpsoralen plus UVA irradiation) [Jiang 2017]; binding of the RAPTA compounds, i.e. Ru(h6-arene)(1,3,5-triaza-7-phosphaadamantane)Cl2, to the BRCA1 protein results in a release of Zn2+ ions in a dose- and time-dependent manner, as well as thermal alteration of ruthenated-BRCA1 proteins. The preferential binding sites of the RAPTA complexes on the BRCA1 zinc finger RING domain are at a short peptide stretch, Cys24-Lys25-Phe26-Cys27-Met28-Leu29 and Lys35 (residues 44-49 and 55 on full length BRCA1). Binding results in inactivation of the RING heterodimer BRCA1/BARD1-mediated E3 ubiquitin ligase function [Temboot 2017]; RAPTA-C [Temboot 2017]; RAPTA-EA1 (the IC50 value for inactivation of E3 ubiquitin ligase activity by RAPTA-EA1 is markedly lower than the corresponding values for RAPTA-C, RAPTA-T and cisplatin) [Temboot 2017]; RAPTA-T [Temboot 2017]; DTPA (treatment leads to inactivation) [Moududee 2018]; EDTA (treatment leads to inactivation) [Moududee 2018]
Function in Homo sapiens: physiological function (isoform TRIM25 is essential not only for retinoic-acid-inducible protein RIG-I ubiquitination but also for RIG-I-mediated interferon-beta production and antiviral activity in response to RNA virus infection) [Gack 2007]; physiological function (isoform GRN1 interacts with melanocortin receptor and decreases melanocortin receptors MC1R and MC4R signaling to cAMP. Inhibition of MC1R signaling by MGRN1 is not dependent on receptor down-regulation as a result of internalization or degradation. Receptor ubiquitylation is not a requisite for inhibition of signaling) [Perez-Oliva 2009]; metabolism (isoform TEB4 is an ER degradation substrate itself, promoting its own degradation in a RING finger- and proteasome-dependent manner) [Hassink 2005]; physiological function (overexpression of E3 ligase Pirh2 decreases DNA polymerase PolH protein stability, whereas knockdown of Pirh2 increases it. Pirh2 knockdown leads to accumulation of PolH and, subsequently, enhances the survival of UV-irradiated cells) [Jung 2010]; physiological function (RING finger E3 ligase RNF186 participates in the process of endoplasmic reticulum stress-mediated apoptosis. Overexpression of RNF186 stimulates upregulation of endoplasmic reticulum sensor proteins and rapid transmission of endoplasmic reticulum Ca2+ in Hela cells, while RNF186 knockdown leads to a moderate degree of resistance to endoplasmic reticulum stress. The half-life of substrate RNF186 is prolonged under endoplasmic reticulum stress, and the ubiquitination of BNip1 is greatly enhanced when endoplasmic reticulum stress occurs. Knockdown of BNip1 attenuates the stress signals at endoplasmic reticulum induced by RNF186) [Wang 2013]; metabolism (the cognate E2 co-enzymes of E3 enzyme Parkin regulate the activation, translocation and enzymatic functions of Parkin during mitochondrial quality control. UBE2D family members and UBE2L3 redundantly charge the RING-HECT hybrid ligase Parkin with ubiquitin, resulting in its initial activation and translocation to mitochondria. UBE2N primarily mediates the proper clustering of mitochondria, a prerequisite for degradation. Depletion of UBE2R1 results in enhanced Parkin translocation and clustering upon mitochondrial uncoupling) [Fiesel 2014]; physiological function (the enzyme activity is essential for DNA double-strand break signaling and necessary for downstream recruitment of 53BP1 and BRCA1 proteins) [Hodge 2016]; physiological function (the RING domain of E3 ligase ZNRF1 binds Ube2N with a Kd of about 50 nM. ZNRF1 interacts with Ube2D2 with a Kd of about 1 mM. The ubiquitination efficiency of ZNRF1:E2 pairs correlates with their affinity. An excess of ZNRF1 inhibits Ube2N-mediated ubiquitination at concentrations at or above 500 nM instead of showing enhanced ubiquitination) [Behera 2018]

References:
[Gack 2007] Gack, M.U.; Shin, Y.C.; Joo, C.H.; Urano, T.; Liang, C.; Sun, L.; Takeuchi, O.; Akira, S.; Chen, Z.; Inoue, S.; Jung, J.U. TRIM25 RING-finger E3 ubiquitin ligase is essential for RIG-I-mediated antiviral activity (2007), Nature, 446, 916-920.
[Brophy 2008] Brophy, T.M.; Raab, M.; Daxecker, H.; Culligan, K.G.; Lehmann, I.; Chubb, A.J.; Treumann, A.; Moran, N. RN181, a novel ubiquitin E3 ligase that interacts with the KVGFFKR motif of platelet integrin alpha(IIb)beta3 (2008), Biochem. Biophys. Res. Commun., 369, 1088-1093.
[Duan 2008] Duan, Z.; Gao, B.; Xu, W.; Xiong, S. Identification of TRIM22 as a RING finger E3 ubiquitin ligase (2008), Biochem. Biophys. Res. Commun., 374, 502-506.
[Sugiura 2008] Sugiura, T.; Yamaguchi, A.; Miyamoto, K. A cancer-associated RING finger protein, RNF43, is a ubiquitin ligase that interacts with a nuclear protein, HAP95 (2008), Exp. Cell Res., 314, 1519-1528.
[Yamauchi 2008] Yamauchi, K.; Wada, K.; Tanji, K.; Tanaka, M.; Kamitani, T. Ubiquitination of E3 ubiquitin ligase TRIM5alpha and its potential role (2008), FEBS J., 275, 1540-1555.
[Tatham 2008] Tatham, M.H.; Geoffroy, M.C.; Shen, L.; Plechanovova, A.; Hattersley, N.; Jaffray, E.G.; Palvimo, J.J.; Hay, R.T. RNF4 is a poly-SUMO-specific E3 ubiquitin ligase required for arsenic-induced PML degradation (2008), Nat. Cell Biol., 10, 538-546.
[Perez-Oliva 2009] Perez-Oliva, A.B.; Olivares, C.; Jimenez-Cervantes, C.; Garcia-Borron, J.C. Mahogunin ring finger-1 (MGRN1) E3 ubiquitin ligase inhibits signaling from melanocortin receptor by competition with Galphas (2009), J. Biol. Chem., 284, 31714-31725.
[Hassink 2005] Hassink, G.; Kikkert, M.; Van Voorden, S.; Lee, S.; Spaapen, R.; Van Laar, T.; Coleman, C.; Bartee, E.; Früh, K.; Chau, V.; Wiertz, E. TEB4 is a C4HC3 RING finger-containing ubiquitin ligase of the endoplasmic reticulum (2005), Biochem. J., 388, 647-655.
[Kassenbrock 2004] Kassenbrock, C.; Anderson, S. Regulation of ubiquitin protein ligase activity in c-Cbl by phosphorylation-induced conformational change and constitutive activation by tyrosine to glutamate point mutations (2004), J. Biol. Chem., 279, 28017-28027.
[Atipairin 2011] Atipairin, A.; Canyuk, B.; Ratanaphan, A. Substitution of aspartic acid with glutamic acid at position 67 of the BRCA1 RING domain retains ubiquitin ligase activity and zinc(II) binding with a reduced transition temperature (2011), J. Biol. Inorg. Chem., 16, 217-226.
[Jung 2010] Jung, Y.; Liu, G.; Chen, X. Pirh2 E3 ubiquitin ligase targets DNA polymerase eta for 20S proteasomal degradation (2010), Mol. Cell. Biol., 30, 1041-1048.
[Saha 2011] Saha, A.; Lewis, S.; Kleiger, G.; Kuhlman, B.; Deshaies, R.J. Essential role for ubiquitin-ubiquitin-conjugating enzyme interaction in ubiquitin discharge from Cdc34 to substrate (2011), Mol. Cell, 42, 75-83.
[Riley 2013] Riley, B.E.; Lougheed, J.C.; Callaway, K.; Velasquez, M.; Brecht, E.; Nguyen, L.; Shaler, T.; Walker, D.; Yang, Y.; Regnstrom, K.; Diep, L.; Zhang, Z.; Chiou, S.; Bova, M.; Artis, D.R.; Yao, N.; Baker, J.; Yednock, T.; Johnston, J.A. Structure and function of Parkin E3 ubiquitin ligase reveals aspects of RING and HECT ligases (2013), Nat. Commun., 4, 1982.
[Li 2007] Li, W.; Tu, D.; Brunger, A.; Ye, Y. A ubiquitin ligase transfers preformed polyubiquitin chains from a conjugating enzyme to a substrate (2007), Nature, 446, 333-337.
[Spratt 2013] Spratt, D.E.;, Mercier, P.; Shaw, G.S. Structure of the HHARI catalytic domain shows glimpses of a HECT E3 ligase (2013), PLoS One, 15, e74047.
[Han 2012] Han, Y.; Li, R.; Gao, J.; Miao, S.; Wang, L. Characterisation of human RING finger protein TRIM69, a novel testis E3 ubiquitin ligase and its subcellular localisation (2012), Biochem. Biophys. Res. Commun., 429, 6-11.
[Huang 2013] Huang, F.; Xiao, H.; Sun, B.L.; Yang, R.G. Characterization of TRIM62 as a RING finger E3 ubiquitin ligase and its subcellular localization (2013), Biochem. Biophys. Res. Commun., 432, 208-213.
[Nguyen 2014] Nguyen, L.; Plafker, K.S.; Starnes, A.; Cook, M.; Klevit, R.E.; Plafker, S.M. The ubiquitin-conjugating enzyme, UbcM2, is restricted to monoubiquitylation by a two-fold mechanism that involves backside residues of E2 and Lys48 of ubiquitin (2014), Biochemistry, 53, 4004-4014.
[Wang 2013] Wang, P.; Wu, Y.; Li, Y.; Zheng, J.; Tang, J. A novel RING finger E3 ligase RNF186 regulate ER stress-mediated apoptosis through interaction with BNip1 (2013), Cell. Signal., 25, 2320-2333.
[Buchwald 2006] Buchwald, G.; van der Stoop, P.; Weichenrieder, O.; Perrakis, A.; van Lohuizen, M.; Sixma, T.K. Structure and E3-ligase activity of the Ring-Ring complex of polycomb proteins Bmi1 and Ring1b (2006), EMBO J., 25, 2465-2474.
[Lee 2001] Lee, S.J.; Choi, J.Y.; Sung, Y.M.; Park, H.; Rhim, H.; Kang, S. E3 ligase activity of RING finger proteins that interact with Hip-2, a human ubiquitin-conjugating enzyme (2001), FEBS Lett., 503, 61-64.
[Wang 2015] Wang, Y.; Kim, S.M.; Trnka, M.J.; Liu, Y.; Burlingame, A.L.; Correia, M.A. Human liver cytochrome P450 3A4 ubiquitination: molecular recognition by UBC7-gp78 autocrine motility factor receptor and UbcH5a-CHIP-Hsc70-Hsp40 E2-E3 ubiquitin ligase complexes (2015), J. Biol. Chem., 290, 3308-3332.
[Fiesel 2014] Fiesel, F.; Moussaud-Lamodiere, E.; Ando, M.; Springer, W. A specific subset of E2 ubiquitin-conjugating enzymes regulate Parkin activation and mitophagy differently (2014), J. Cell Sci., 127, 3488-3504.
[Fraser 2014] Fraser, J.; Worrall, E.; Lin, Y.; Landre, V.; Pettersson, S.; Blackburn, E.; Walkinshaw, M.; Muller, P.; Vojtesek, B.; Ball, K.; Hupp, T. Phosphomimetic mutation of the N-terminal lid of MDM2 enhances the polyubiquitination of p53 through stimulation of E2-ubiquitin thioester hydrolysis (2014), J. Mol. Biol., 427, 1728-1747.
[Taherbhoy 2015] Taherbhoy, A.; Huang, O.; Cochran, A. BMI1-RING1B is an autoinhibited RING E3 ubiquitin ligase (2015), Nat. Commun., 6, 7621.
[Ho 2015] Ho, Y.K.; Zhi, H.; Bowlin, T.; Dorjbal, B.; Philip, S.; Zahoor, M.A.; Shih, H.M.; Semmes, O.J.; Schaefer, B.; Glover, J.N.; Giam, C.Z. HTLV-1 tax stimulates ubiquitin E3 ligase, ring finger protein 8, to assemble lysine 63-linked polyubiquitin chains for TAK1 and IKK activation (2015), PLoS Pathog., 11, e1005102.
[Ham 2016] Ham, S.J.; Lee, S.Y.; Song, S.; Chung, J.R.; Choi, S.; Chung, J. Interaction between RING1 (R1) and the ubiquitin-like (UBL) domains is critical for the regulation of parkin activity (2016), J. Biol. Chem., 291, 1803-1816.
[Hodge 2016] Hodge, C.D.; Ismail, I.H.; Edwards, R.A.; Hura, G.L.; Xiao, A.T.; Tainer, J.A.; Hendzel, M.J.; Glover, J.N. RNF8 E3 ubiquitin ligase stimulates Ubc13 E2 conjugating activity that is essential for DNA double-strand break signaling and BRCA1 tumor suppressor recruitment (2016), J. Biol. Chem., 291, 9396-9410.
[Duda 2013] Duda, D.M.; Olszewski, J.L.; Schuermann, J.P.; Kurinov, I.; Miller, D.J.; Nourse, A.; Alpi, A.F.; Schulman, B.A. Structure of HHARI, a RING-IBR-RING ubiquitin ligase: autoinhibition of an Ariadne-family E3 and insights into ligation mechanism (2013), Structure, 21, 1030-1041.
[Jiang 2017] Jiang, J.; Bellani, M.; Li, L.; Wang, P.; Seidman, M.M.; Wang, Y. Arsenite binds to the RING finger domain of FANCL E3 ubiquitin ligase and inhibits DNA interstrand crosslink repair (2017), ACS Chem. Biol., 12, 1858-1866 .
[Lee 2020] Lee, S.; Lee, C.; Ryu, K.; Chi, S. The RING domain of mitochondrial E3 ubiquitin ligase 1 and its complex with Ube2D2 Crystallization and X-ray diffraction (2020), Acta Crystallogr. Sect. F, 76, 1-7 .
[Temboot 2017] Temboot, P.; Lee, R.F.S.; Menin, L.; Patiny, L.; Dyson, P.J.; Ratanaphan, A. Biochemical and biophysical characterization of ruthenation of BRCA1 RING protein by RAPTA complexes and its E3 ubiquitin ligase activity (2017), Biochem. Biophys. Res. Commun., 488, 355-361 .
[Behera 2018] Behera, A.P.; Naskar, P.; Agarwal, S.; Banka, P.A.; Poddar, A.; Datta, A.B. Structural insights into the nanomolar affinity of RING E3 ligase ZNRF1 for Ube2N and its functional implications (2018), Biochem. J., 475, 1569-1582 .
[Chasapis 2018] Chasapis, C.T. Hierarchical core decomposition of RING structure as a method to capture novel functional residues within RING-type E3 ligases a structural systems biology approach (2018), Comput. Biol. Med., 100, 86-91 .
[Woodfield 2016] Woodfield, S.E.; Guo, R.J.; Liu, Y.; Major, A.M.; Hollingsworth, E.F.; Indiviglio, S.; Whittle, S.B.; Mo, Q.; Bean, A.J.; Ittmann, M.; Lopez-Terrada, D.; Zage, P.E. Neuroblastoma patient outcomes, tumor differentiation, and ERK activation are correlated with expression levels of the ubiquitin ligase UBE4B (2016), Genes Cancer, 7, 13-26 .
[Foglizzo 2016] Foglizzo, M.; Middleton, A.; Day, C. Structure and function of the RING domains of RNF20 and RNF40, dimeric E3 ligases that monoubiquitylate Histone H2B (2016), J. Mol. Biol., 428, 4073-4086 .
[Baranes-Bachar 2018] Baranes-Bachar, K.; Levy-Barda, A.; Oehler, J.; Reid, D.A.; Soria-Bretones, I.; Voss, T.C.; Chung, D.; Park, Y.; Liu, C.; Yoon, J.B.; Li, W.; Dellaire, G.; Misteli, T.; Huertas, P.; Rothenberg, E.; Ramadan, K.; Ziv, Y.; Shiloh, Y. The ubiquitin E3/E4 ligase UBE4A adjusts protein ubiquitylation and accumulation at sites of DNA damage, facilitating double-strand break repair (2018), Mol. Cell, 69, 866-878.e7 .
[Baek 2020] Baek, K.; Krist, D.T.; Prabu, J.R.; Hill, S.; Kluegel, M.; Neumaier, L.M.; von Gronau, S.; Kleiger, G.; Schulman, B.A. NEDD8 nucleates a multivalent cullin-RING-UBE2D ubiquitin ligation assembly (2020), Nature, 578, 461-466 .
[Jimenez-Lopez 2018] Jimenez-Lopez, D.; Aguilar-Henonin, L.; Gonzalez-Prieto, J.M.; Aguilar-Hernandez, V.; Guzman, P. CTLs, a new class of RING-H2 ubiquitin ligases uncovered by YEELL, a motif close to the RING domain that is present across eukaryotes (2018), PLoS ONE, 13, e0190969 .
[Ma-Lauer 2016] Ma-Lauer, Y.; Carbajo-Lozoya, J.; Hein, M.; Mueller, M.; Deng, W.; Lei, J.; Meyer, B.; Kusov, Y.; Von Brunn, B.; Bairad, D.; Huenten, S.; Drosten, C.; Hermeking, H.; Leonhardt, H.; Mann, M.; Hilgenfeld, R.; Von Brunn, A. P53 down-regulates SARS coronavirus replication and is targeted by the SARS-unique domain and PLpro via E3 ubiquitin ligase RCHY1 (2016), Proc. Natl. Acad. Sci. USA, 113, E5192-E5201 .
[Stewart 2017] Stewart, M.; Duncan, E.; Coronado, E.; DaRosa, P.; Pruneda, J.; Brzovic, P.; Klevit, R. Tuning BRCA1 and BARD1 activity to investigate RING ubiquitin ligase mechanisms (2017), Protein Sci., 26, 475-483 .
[Moududee 2018] Moududee, S.A.; Jiang, Y.; Gilbert, N.; Xie, G.; Xu, Z.; Wu, J.; Gong, Q.; Tang, Y.; Shi, Y. Structural and functional characterization of hMEX-3C Ring finger domain as an E3 ubiquitin ligase (2018), Protein Sci., 27, 1661-1669 .
[Dawidziak 2017] Dawidziak, D.M.; Sanchez, J.G.; Wagner, J.M.; Ganser-Pornillos, B.K.; Pornillos, O. Structure and catalytic activation of the TRIM23 RING E3 ubiquitin ligase (2017), Proteins, 85, 1957-1961 .